Pathway: oxidative phosphorylation
Organism: Pisaster ochraceus (Ochre sea star) (Asterias ochracea)

Class: Energy metabolism

Member: Cytochrome c oxidase subunit 1, gene COI, UniProt P25001, EC 7.1.1.9
  4 Fe(II)-[cytochrome c] + O2 + 8 H(+)(in) => 4 Fe(III)-[cytochrome c] + 2 H2O + 4 H(+)(out) [RHEA:11436]
  Cofactors: heme, Cu cation
  Location: Mitochondrion inner membrane; Multi-pass membrane protein
  Function: Component of the cytochrome c oxidase, the last enzyme in the mitochondrial electron transport chain which drives oxidative phosphorylation. The respiratory chain contains 3 multisubunit complexes succinate dehydrogenase (complex II, CII), ubiquinol-cytochrome c oxidoreductase (cytochrome b-c1 complex, complex III, CIII) and cytochrome c oxidase (complex IV, CIV), that cooperate to transfer electrons derived from NADH and succinate to molecular oxygen, creating an electrochemical gradient over the inner membrane that drives transmembrane transport and the ATP synthase. Cytochrome c oxidase is the component of the respiratory chain that catalyzes the reduction of oxygen to water. Electrons originating from reduced cytochrome c in the intermembrane space (IMS) are transferred via the dinuclear copper A center (CU(A)) of subunit 2 and heme A of subunit 1 to the active site in subunit 1, a binuclear center (BNC) formed by heme A3 and copper B (CU(B)). The BNC reduces molecular oxygen to 2 water molecules using 4 electrons from cytochrome c in the IMS and 4 protons from the mitochondrial matrix.
  Evidence for the pathway: by similarity
